OBI1: pathway-derived functional interactions
Reactome functional interaction network. Organism: Homo sapiens.

- OBI1 is acted on by [catalysis] CCNA2, CDK1.